Cytokines
Homo sapiens, ImmPort immune gene lists

Genes (456):
PF4, PTN, HAMP, PENK, CMA1, SEMA3C, BMP1, SBDS, CRH, CTSG, TNC, TNF, CGB2, CD320, TNFSF18, LTBP3, NPPB, CAMP, IL1B, CLCF1, GDF10, STC1, IFNE, FGF4, LEP,
CCL17, UCN3, TOR2A, GAST, NTS, IL18, DEFB103B, INSL4, GMFB, SEMA3D, IL36B, NENF, IGF2, APLN, CCL27, GMFG, SPP1, INHBA, CSF1, TNFSF13, ARTN, GKN1, IL20, CXCL8, CCL15,
OSM, FGF1, IL6, IL25, NODAL, GIP, CCL4, IL6ST, IL17D, IL5, TNFSF12, LRSAM1, FAM3C, GPHA2, IL7, PDGFB, BDNF, TNFSF11, GDF11, PSPN, TNFSF9, TAC1, LTBP1, DEFA5, CLEC11A,
ADM2, AGRP, CSHL1, TNFSF10, PDGFC, RLN1, CCL18, CCL16, IL10, EPO, PNOC, IFNA4, SEMA6C, CCL8, BMP5, ADM, CXCL6, BMP4, IL3, CCL21, GREM1, IL13, SEMA3G, GH1, QRFP,
CCL14, TSLP, INSL5, CGB5, CSH1, PPBPP2, GRP, MIA, GPHB5, PPBP, INHA, IFNG, IL36A, SEMA3B, LEFTY2, IFNA14, HBEGF, NRG1, CGA, FGF20, CGB3, IL11, FSHB, RABEP2, SEMA6D,
FAM3B, MIF, MSTN, SST, CNTF, CCL5, GDF7, BMP8B, CMTM3, CXCL9, HGF, CCL19, CCL24, UTS2, IL16, FGF13, SEMA6A, NAMPT, KL, IL27, CORT, IL2, EBI3, SEMA4F, SEMA3F,
SECTM1, CSF3, SEMA3E, PTH2, IL17A, CCL26, CCL23, INHBC, EGF, TNFSF8, IL17B, DEFB104A, NUDT6, GHRH, IFNA2, IFNL1, GUCA2A, EPGN, IFNA10, CALCB, CXCL12, CCL3L3, ESM1, PF4V1, STC2,
PROK2, DEFA1, IFNA8, PTH, FGF12, VEGFC, PRLH, NPPC, TSHB, CX3CL1, IL21, AREG, IFNL2, IL22, IL12B, FGF2, UTS2B, RABEP1, SEMA7A, CHGA, NTF3, GHRL, NRG2, SEMA3A, BMP2,
PDGFD, PPY, JAG2, CCL28, AMELX, IFNL3, SEMA6B, TGFA, CCL15-CCL14, MLN, OSTN, VEGFD, BMP6, FGF7P6, IFNA5, TNFSF15, SEMA4A, IGF1, IFNA21, PDYN, PGF, FGF8, ANGPTL5, GREM2, FASLG,
IL36G, BMP3, FGF3, LTBP4, CMTM5, MDK, FAM3D, PRL, IL36RN, PROK1, CHGB, IL32, IFNA7, LECT2, C3, SEMA4D, XCL2, IAPP, REG1A, RETN, IFNA16, IL37, NRTN, DKK1, IL15,
CMTM4, EDN2, IL9, CMTM7, CRIPTO, GDF2, GH2, CMTM8, BTC, IL33, CCL3P1, IL17C, FGF6, FGF14, NPFF, TGFB1, CCK, NPY, HDGFL3, ANGPTL7, SEMA4G, CSH2, RLN3, NTF4, NRG4,
GDF9, CCN2, FGF18, GRN, XCL1, AIMP1, LTB, GDF6, MANF, FGF10, FGF21, HDGF, NDP, IFNA1, SEMA5A, LHB, CGB1, LTA, INHBE, GNRH2, CCL7, SEMA5B, GDF1, GPI, CCL25,
IFNA13, IL12A, SAA2, HTN3, CDNF, OGN, CMTM2, RETNLB, IL4, CXCL17, CD70, IFNA17, TGFB3, GDNF, TNFSF4, PYY, IL38, FGF16, CRIPTO3, CXCL10, VEGFB, IL34, SLURP1, FGF7, AMH,
CCL1, SCGB3A1, RLN2, AMBN, TNFSF14, NMB, IFNK, BMP7, GALP, CXCL2, SCG2, CCL20, CXCL3, INHBB, DEFA3, POMC, CCL11, ADIPOQ, CCL3L1, SLIT2, PDGFA, CCN3, IL26, THPO, IL19,
NGF, CXCL13, CXCL16, BMP10, FGF7P3, PPBPP1, FGF22, GNRH1, ADA2, CKLF, DEFB4A, TYMP, GDF3, IFNA6, FIGNL2, GDF15, LTBP2, DEFB1, VEGFA, CALCA, RNASE2, CXCL11, TGFB2, MYDGF, FGF19,
CXCL1, GDF5, INS, PDGFRA, CCN1, TG, GAL, GCG, ENDOU, S100A6, OXT, TRH, VGF, VIP, CXCL14, PTHLH, CGB8, CXCL5, CCL4L1, AVP, IFNB1, SAA1, LIF, JAG1, CAT,
FGF23, FGF17, CD40LG, TXLNA, EREG, CCL3, EDN1, BMP8A, IL31, AZU1, PDGFRB, C5, PDGFRL, NPPA, NRG3, PMCH, FGF11, KITLG, CCL22, CER1, CTF1, CSF2, LACRT, CMTM1, FGF5,
SLIT1, IFNW1, UCN2, FGF9, CGB7, IL24, FLT3LG, IL17F, INSL6, IL1RN, SEMA4C, BMP15, TNFSF13B, OSGIN1, CCL13, INSL3, PLAU, UCN, SEMA4B, CCL2, TNFRSF11B, INS-IGF2, IL1A, CMTM6, AGT,
SCT, LEFTY1, IL23A, CCL4L2, CSPG5, EDN3
